Automatic matches of the figure's words to Homo sapiens gene names (unchecked): LRP5, LRP6, WNT5A, RHO, CTNNB1, APC, ROR2
Automatic matches of the figure's words to Mus musculus gene names (unchecked): Lrp5, Lrp6, Wnt5a, Rho, Ctnnb1, Apc, pcp, Ror2

Caption: In WNT/PCP signaling pathway, WNT5a can activate Dvl by forming complexes with FZD and Ror2 receptors, and furthermore, small GTP enzymes of the Rho family are activated, including RhoA and Rac, and their downstream effectors, Rho-associated protein kinase (ROCK), the actin-binding protein, Filamin A and c-Jun N-terminal protein kinase (JNK), and in turn PCP pathway is activated. This process leads to the rearrangement of the cytoskeleton and regulating polarized cell morphology and migration within tissues. WNT5a activation of the WNT/Ca2+ signaling pathway leads to the mobilization of free intracellular calcium, which regulates many cellular processes, including actin cytoskeleton remodeling and cell motility through activation of calcium-dependent signaling molecules. In the canonical pathway, WNT5a plays two roles. On the one hand, WNT5a can activate canonical pathways to regulate embryogenesis and cell fate specificity. On the other hand, WNT5a can repress the canonical pathway by promoting glycogen synthase kinase3-independent degradation of β-catenin in regulating mammalian limb development.,
Paper: WNT5a in Colorectal Cancer: Research Progress and Challenges. Guangshun Sun, et al. Cancer Manag Res. 2021;13:2483-2498. PMC7981155, F2
Pathway figure: WNT5a in Colorectal Cancer: Research Progress and Challenges
